One subsystem of OptFlux repository model iBT721, a genome-scale metabolic model of Lactiplantibacillus plantarum WCFS1: 2 reactions and 3 genes.

1. adenosylhomocysteine nucleosidase, EC 3.2.2.9
   S Adenosyl L homocysteine + H2O → Adenine + S Ribosyl L homocysteine  (cytosol)
   Genes: lp_2181

2. cystathionine b lyase, EC 4.4.1.8
   L Cystathionine + H2O → L Homocysteine + Ammonium + Pyruvate  (cytosol)
   Genes: lp_0255 or lp_3517

Subsystem: Methionine Metabolism